Automatic matches of the figure's words to Homo sapiens gene names (unchecked): CD27, BID, APAF1

Caption: Targets of BA, JA, and BJ in the CD27 signaling pathway in lymphocytes. The target molecules of BA, JA, and BJ are red, blue and purple, respectively.
Paper: Pure mechanistic analysis of additive neuroprotective effects between baicalin and jasminoidin in ischemic stroke mice. Peng-qian Wang, et al. Acta Pharmacol Sin. 2018 Jun;39(6):961-974. PMC6256271, F5
Pathway figure: Targets of BA, JA, and BJ in the CD27 signaling pathway in lymphocytes
